Reactions of EC class 1.6 outside named pathways (BKMS-react)

1. reduced hybrid-cluster protein + NAD+ = oxidized hybrid-cluster protein + NADH
   enzyme:  (EC 1.6)
   note: natural substrates, generic, protein
   ids: MetaCyc RXN0-307